Regulated entity: GOLPH3
Type: protein
Organism: Homo sapiens
Identifier: Q9H4A6
Protein name: Golgi phosphoprotein 3

Curated causal relations that act on it:
- PRKDC (DNA-dependent protein kinase catalytic subunit) up-regulates the activity of GOLPH3 by phosphorylation at Thr148 (KETQPPEtVQNWIEL), Thr143 (ALKHVKEtQPPETVQ).
  Evidence (PMID 24485452; in vitro, HeLa cell): In response to DNA damage, DNA-PK phosphorylates GOLPH3, resulting in increased interaction with MYO18A, which applies a tensile force to the Golgi. Interference with the Golgi DNA damage response by depletion of DNA-PK, GOLPH3, or MYO18A reduces survival after DNA damage, whereas overexpression of GOLPH3, as is observed frequently in human cancers, confers resistance to killing by DNA-damaging agents